# BEX1 (brain expressed X-linked 1)

Organism: Homo sapiens
Source: CollecTRI2
Regulator class: candidate transcription cofactor
Content: signed links from curated resources and from text mining of abstracts (ExTRI2); counts in brackets are statements of an increase or a decrease

Repressed targets (2):
- CTNNB1 (catenin beta 1): ExTRI2; PMID 34217777
- PPARG (peroxisome proliferator activated receptor gamma): ExTRI2; PMID 37715024
